Organisms with evidence: Geobacillus stearothermophilus, Homo sapiens, Mus musculus, Pseudomonas aeruginosa, Pseudomonas putida, Rattus norvegicus, Sulfolobus solfataricus, Synechocystis
Source: MetaCyc

Reaction steps:
1. an [apo BCAA dehydrogenase E2 protein] N6-S-[2-methylpropanoyl]dihydrolipoyl-L-lysine + coenzyme A <=> isobutanoyl-CoA + an [apo BCAA dehydrogenase E2 protein] N6-dihydrolipoyl-L-lysine (EC 2.3.1.168)
   enzyme: dihydrolipoyllysine-residue (2-methylpropanoyl)transferase [Homo sapiens], encoded by DBT (P11182)
   enzyme: lipoamide acyltransferase [Bacillus subtilis], encoded by bfmBB (BSU24030); cofactors: (R)-lipoate
   follows step 3
2. an [apo BCAA dehydrogenase E2 protein] N6-dihydrolipoyl-L-lysine + NAD+ <=> an [apo BCAA dehydrogenase E2 protein] N6-lipoyl-L-lysine + NADH + H+ (EC 1.8.1.4)
   enzyme: dihydrolipoamide dehydrogenase, gene not recorded
   enzyme: dihydrolipoyl dehydrogenase [Homo sapiens], encoded by DLD (P09622); cofactors: FAD; located in mitochondrial lumen
   enzyme: lipoamide acyltransferase N6-(dihydrolipoyl)lysine:NAD+ oxidoreductase [Bacillus subtilis], encoded by pdhD (BSU14610)
   enzyme: dihydrolipoyl dehydrogenase [Synechococcus elongatus], encoded by Synpcc7942_1198
3. 3-methyl-2-oxobutanoate + an [apo BCAA dehydrogenase E2 protein] N6-lipoyl-L-lysine + H+ <=> an [apo BCAA dehydrogenase E2 protein] N6-S-[2-methylpropanoyl]dihydrolipoyl-L-lysine + CO2 (EC 1.2.4.4)
   enzyme: 2-keto-isovalerate dehydrogenase component [Bacillus subtilis], encoded by bfmBAA (BSU24050) + bfmBAB (BSU24040); cofactors: thiamine diphosphate
   enzyme: 3-methyl-2-oxobutanoate dehydrogenase [Homo sapiens], encoded by BCKDHA (P12694) + BCKDHB (P21953); cofactors: thiamine diphosphate

Genes (9): DBT, bfmBB, DLD, pdhD, Synpcc7942_1198, bfmBAA, bfmBAB, BCKDHA, BCKDHB

This is the pathway 2-oxoisovalerate decarboxylation to isobutanoyl-CoA

Identifier: PWY-5046
Synonyms: branched-chain α-keto acid dehydrogenase system; branched-chain α-keto acid dehydrogenase complex; branched-chain 2-oxo acid dehydrogenase complex; branched-chain 2-oxo acid dehydrogenase system
Pathway class: Respiration
Expected taxonomic range: Eukaryota; Bacteria; Archaea
Key reactions: 3-methyl-2-oxobutanoate dehydrogenase
References: PMID 9655933, 12795594, 12411477, 8504804, 11752427

Summary:
General Background

2-oxo acid dehydrogenase complexes convert 2-oxo acids to the corresponding acyl-CoA derivatives and produce NADH and CO2 in an irreversible reaction. Five members of this family are known at present, including the pyruvate dehydrogenase complex (PDHC), the 2-oxoglutarate dehydrogenase complex (OGDHC), the branched-chain α-keto acid dehydrogenase complex (BCDHC - this pathway), the glycine cleavage complex (GDHC), and the acetoin dehydrogenase complex (ADHC). They all function at strategic points in (usually aerobic) catabolic pathways and are subject to stringent control [PMID 9655933].

With the exception of GDHC, the 2-oxo acid dehydrogenase complexes share a common structure. They consist of three main components, namely a 2-oxo acid dehydrogenase (E1), a dihydrolipoamide acyltransferase (E2), and dihydrolipoamide dehydrogenase (E3). In Gram-positive bacteria and mitochondria, the E1 component is a heterodimer composed of two subunits, while in Gram-negative bacteria it is made of a single type of subunit.

In all cases described so far, many copies of each subunit assemble to form the full complex. For example, the Escherichia coli K-12 pyruvate dehydrogenase comprises 24, 24, and 12 units of the E1, E2, and E3 components, respectively. The core of the complex is made of either 24 (Gram-negative bacteria) or 60 (mitochondria) E2 units, which contain the lipoyl active site in the form of lipoyllysine, as well as binding sites for the other two subunits. E1, which contains a thiamine diphosphate cofactor, catalyzes the binding of the 2-oxo acid to the lipoyl group of E2, which then transfers an acyl group (the nature of the acyl group depends on the particular enzyme) to coenzyme A, forming an acyl-CoA. During this transfer, the lipoyl group is reduced to dihydrolipoyl. E3 then transfers the protons to NAD, forming NADH and restoring the dihydrolipoyllysine group back to lipoyllysine..

Cryoelectron microscopy of PDHC from Geobacillus stearothermophilus [PMID 12411477] and ox kidney [PMID 11752427] has revealed that the E2 inner core is surrounded by an outer shell of E1 and E3 components, with the lipoyl domains confined to the annular space between them where they must make successive journeys between the three types of active sites (E1-E3), which are physically far apart [PMID 12795594].

About This Pathway

In the pathway illustrated here 3-methyl-2-oxobutanoate, a transamination product of L-valine, is used as an example for the 2-oxo acid substrate of the branched-chain dehydrogenase complex (BCDHC). This reaction is summarized by the EC entry 1.2.1.25

3-methyl-2-oxobutanoate + coenzyme A + NAD+ → isobutanoyl-CoA + CO2 + NADH.

BCDHC can also recognize 4-methyl-2-oxopentanoate and (S)-3-methyl-2-oxopentanoate (which are the transamination products of L-leucine and L-isoleucine, respectively), and plays a key role in the degradation of L-valine, L-leucine, and L-isoleucine.
